Candidate Homo sapiens genes, from OCR of the figure and alias matching: TRAF6, TAB2, TAB1, VCP

Caption: Schematic overview of the RANK-NF-κB signalling pathway. The cytokine RANK-L binds to the receptor protein RANK in an interaction antagonised by OPG-RANK-L binding. Upon receptor stimulation by RANK-L, TRAF6 associates with RANK, and the p62 adapter protein binds to TRAF6. Lys63-linked autoubiquitylation of TRAF6 is catalysed by its intrinsic E3 ubiquitin ligase activity (and may be regulated by p62). Through its N-terminal PB1 domain p62 binds aPKC, stimulating the activation of I-κB kinaseß (IKKß). Activation of the TAB1-TAB2-TAK1 complex by binding ubiquitylated TRAF6 also leads to phosphorylation and activation of IKKß. Phosphorylation of I-κB by the activated IKKß complex and subsequent Lys48-linked polyubiquitylation leads to 26S proteasomal degradation of I-κB. This allows NF-κB to enter the nucleus and activate target gene expression. VCP may regulate the proteasomal degradation of I-κB.
Paper: Ubiquitin-mediated signalling and Paget's disease of bone. Robert Layfield, et al. BMC Biochem. 2007;8(Suppl 1):S5-S5. PMC2106369, Figure 1
Pathway figure: Schematic overview of the RANK-NFKB signalling pathway
